DPC25 (SGD:S000006028)
GO-CAM causal activity model. Organism: Saccharomyces cerevisiae S288C.

Annotated activities:
- DPC25 has no recorded molecular function [no data found: GO_REF:0000015]
- DPC25 has no recorded biological process [no data found: GO_REF:0000015]
Other statements:
- DPC25 (located in mitochondrion) [high throughput direct assay: PMID 14562095]